Phenanthrene-4,5-dicarboxylate <=> Phenanthrene-4-carboxylate + CO2
KEGG reaction R09164

## Equation
Phenanthrene-4,5-dicarboxylate <=> Phenanthrene-4-carboxylate + CO2

## Compounds
- CO2 (C00011, CO2)
- Phenanthrene-4,5-dicarboxylate (C18252, C16H10O4)
- Phenanthrene-4-carboxylate (C18253, C15H10O2)

## Substrate-product pairs
- Phenanthrene-4,5-dicarboxylate / Phenanthrene-4-carboxylate (RC00390)

## Pathways
- Polycyclic aromatic hydrocarbon degradation (map00624)
- Microbial metabolism in diverse environments (map01120)

## Enzymes
- (EC 4.1.1.-)

## Comment
- phenanthrene-4,5-dicarboxylate decarboxylase
